Organism: Lachnoclostridium phytofermentans (strain ATCC 700394 / DSM 18823 / ISDg) (Clostridium phytofermentans)

Member: Cobalt transport protein CbiM, gene cbiM (Cphy_1385), UniProt A9KP98
  Location: Cell membrane; Multi-pass membrane protein
  Function: Part of the energy-coupling factor (ECF) transporter complex CbiMNOQ involved in cobalt import.
  Evidence for the pathway: by sequence model
Member: Cobyric acid synthase, gene cobQ (Cphy_1112), UniProt A9KMP5
  Function: Catalyzes amidations at positions B, D, E, and G on adenosylcobyrinic A,C-diamide. NH(2) groups are provided by glutamine, and one molecule of ATP is hydrogenolyzed for each amidation.
  Evidence for the pathway: by sequence model

Sub-pathway: adenosylcobalamin from cob(II)yrinate a,c-diamide
Step 7 of 7: Adenosylcobinamide-GDP ribazoletransferase, gene cobS (Cphy_1107), UniProt A9KMP0, EC 2.7.8.26
  alpha-ribazole + adenosylcob(III)inamide-GDP = adenosylcob(III)alamin + GMP + H(+) [RHEA:16049]
  alpha-ribazole 5'-phosphate + adenosylcob(III)inamide-GDP = adenosylcob(III)alamin 5'-phosphate + GMP + H(+) [RHEA:23560]
  Cofactors: Mg(2+)
  Location: Cell membrane; Multi-pass membrane protein
  Function: Joins adenosylcobinamide-GDP and alpha-ribazole to generate adenosylcobalamin (Ado-cobalamin). Also synthesizes adenosylcobalamin 5'-phosphate from adenosylcobinamide-GDP and alpha-ribazole 5'-phosphate.
  Evidence for the pathway: by sequence model

Pathway: adenosylcobalamin biosynthesis (cofactor biosynthesis) in Lachnoclostridium phytofermentans (strain ATCC 700394 / DSM 18823 / ISDg) (Clostridium phytofermentans).
